Reaction: alpha-isomaltosyl-(1->3)-isomaltose = cyclobis-(1->3)-alpha-D-isomaltosyl + H2O
Mass and charge balanced.
Compounds:
- alpha-isomaltosyl-(1->3)-isomaltose (MNXM164517; chebi:136823), C24H42O21, charge 0, SMILES OC[C@H]1O[C@H](OC[C@H]2O[C@H](O[C@@H]3[C@@H](O)[C@@H](OC[C@H]4OC(O)[C@H](O)[C@@H](O)[C@@H]4O)O[C@H](CO)[C@H]3O)[C@H](O)[C@@H](O)[C@@H]2O)[C@H](O)[C@@H](O)[C@@H]1O
- cyclobis-(1->3)-alpha-D-isomaltosyl (MNXM164692; chebi:136822), C24H40O20, charge 0, SMILES OC[C@H]1O[C@@H]2OC[C@H]3O[C@H](O[C@@H]4[C@@H](O)[C@@H](OC[C@H]5O[C@H](O[C@H]([C@H]2O)[C@@H]1O)[C@H](O)[C@@H](O)[C@@H]5O)O[C@H](CO)[C@H]4O)[C@H](O)[C@@H](O)[C@@H]3O
- H2O (WATER; mnx:WATER), H2O, charge 0, SMILES [H]O[H]

The same reaction in each source database:
- KEGG: Cyclobis-1,6-alpha-nigerosyl + H2O <=> alpha-Isomaltosyl-1,3-isomaltose
- MetaCyc: cyclobis-(1->6)-alpha-nigerosyl + H2O => alpha-isomaltosyl-(1->3)-isomaltose
- Rhea: cyclobis-(1->3)-alpha-D-isomaltosyl + H2O = alpha-isomaltosyl-(1->3)-isomaltose
- ModelSEED: H2O + cyclobis-(1->3)-alpha-isomaltosyl = alpha-D-glucopyranosyl-(1->6)-alpha-D-glucopyranosyl-(1->3)-alpha-D-glucopyranosyl-(1->6)-D-glucopyranose

Names: 1,3-alpha-isomaltohydrolase (configuration-retaining); 1,3-alpha-isomaltosidase
EC numbers: 3.2.1.204 (1,3-alpha-isomaltosidase)
Source identifiers: KEGG R11789, MetaCyc RXN-18149, Rhea 52744, ModelSEED rxn46610
MetaNetX MNXR121441
